Relations of Homo sapiens RPS29P17 in Comparative Toxicogenomics Database, through Pathway Commons

RPS29P17 is affected by chloropicrin [PMID 26352163].